Reactions with no subsystem in Escherichia coli
Subsystem of Feist2007_EcMetabol_flux1 (BioModels MODEL3023609334), a genome-scale metabolic model of Escherichia coli. It holds 1 reaction.

1. E coli biomass objective function iAF1260 core with 5981 GAM estimate (Ec_biomass_iAF1260_core_59p81M)
   0.000223 10 Formyltetrahydrofolate [cytosol] + 0.000223 2 Octaprenyl 6 hydroxyphenol [cytosol] + 0.5137 L Alanine [cytosol] + 0.000223 S Adenosyl L methionine [cytosol] + 0.2958 L Arginine [cytosol] + 0.2411 L Asparagine [cytosol] + 0.2411 L Aspartate [cytosol] + 59.984 ATP [cytosol] + 0.004737 Calcium [cytosol] + 0.004737 Chloride [cytosol] + 0.000576 CoA [cytosol] + 0.003158 Co2 [cytosol] + 0.1335 CTP [cytosol] + 0.003158 Cu2 [cytosol] + 0.09158 L Cysteine [cytosol] + 0.02617 dATP [cytosol] + 0.02702 dCTP [cytosol] + 0.02702 dGTP [cytosol] + 0.02617 dTTP [cytosol] + 0.000223 FAD [cytosol] + 0.007106 Fe2 [cytosol] + 0.007106 Fe3 [cytosol] + 0.2632 L Glutamine [cytosol] + 0.2632 L Glutamate [cytosol] + 0.6126 Glycine [cytosol] + 0.2151 GTP [cytosol] + 54.462 H2O [cytosol] + 0.09474 L Histidine [cytosol] + 0.2905 L Isoleucine [cytosol] + 0.1776 potassium [cytosol] + 0.4505 L Leucine [cytosol] + 0.3432 L Lysine [cytosol] + 0.1537 L Methionine [cytosol] + 0.007895 magnesium [cytosol] + 0.000223 5 10 Methylenetetrahydrofolate [cytosol] + 0.003158 Mn2 [cytosol] + 0.003158 Molybdate [cytosol] + 0.001831 NAD+ [cytosol] + 0.000447 NADP+ [cytosol] + 0.011843 Ammonium [cytosol] + 0.02233 phosphatidylethanolamine dihexadecanoyl n C160 [cytosol] + 0.02632 phosphatidylethanolamine dihexadec 9enoyl n C161 [cytosol] + 0.1759 L Phenylalanine [cytosol] + 0.000223 Protoheme [cytosol] + 0.2211 L Proline [cytosol] + 0.000223 Pyridoxal 5 phosphate [cytosol] + 0.000223 Riboflavin [cytosol] + 0.2158 L Serine [cytosol] + 0.000223 Siroheme [cytosol] + 0.003948 Sulfate [cytosol] + 0.000223 5 6 7 8 Tetrahydrofolate [cytosol] + 0.000223 Thiamine diphosphate [cytosol] + 0.2537 L Threonine [cytosol] + 0.05684 L Tryptophan [cytosol] + 0.1379 L Tyrosine [cytosol] + 5.5e-05 Undecaprenyl diphosphate [cytosol] + 0.1441 UTP [cytosol] + 0.4232 L Valine [cytosol] + 0.003158 Zinc [cytosol] + 0.01945 KDO 2 lipid IV A [extra_organism] + 0.01389 two disacharide linked murein units pentapeptide crosslinked tetrapeptide A2pm D ala middle of chain [periplasm] + 0.04148 phosphatidylethanolamine dihexadecanoyl n C160 [periplasm] + 0.04889 phosphatidylethanolamine dihexadec 9enoyl n C161 [periplasm] => 59.81 ADP [cytosol] + 59.81 H [cytosol] + 59.806 Phosphate [cytosol] + 0.7739 Diphosphate [cytosol]